CLU: innate immunity interactions
Curated in InnateDB. Organism: Homo sapiens.

- CLU physically interacts with CTNNB1 (physical interaction; CLU dna). chromatin immunoprecipitation assays, epithelial cell, colorectal adenocarcinoma cell line, PMID 15735679
- Complex of 103 interactors (physical association). anti bait coimmunoprecipitation, peripheral blood, PMID 22278372
- Ipo13 interacts with CLU (physical association). two hybrid, PMID 27993670